LPS lipid A biosynthesis in Streptococcus agalactiae serotype III (strain NEM316)

Class: Bacterial outer membrane biogenesis

Member: Bifunctional protein GlmU, gene glmU (gbs1594), UniProt Q8E409, EC 2.7.7.23, 2.3.1.157
  alpha-D-glucosamine 1-phosphate + acetyl-CoA = N-acetyl-alpha-D-glucosamine 1-phosphate + CoA + H(+) [RHEA:13725]
  N-acetyl-alpha-D-glucosamine 1-phosphate + UTP + H(+) = UDP-N-acetyl-alpha-D-glucosamine + diphosphate [RHEA:13509]
  Cofactors: Mg(2+)
  Location: Cytoplasm
  Evidence for the pathway: by sequence model
